# 2-acylglycero-3-phosphocholine

SwissLipids class SLM:000001147.
Abbreviation: LPC
Synonyms: Lysophosphatidylcholine
Parent class: Monoacylglycero-3-phosphocholine
Formula: C9H19NO7PR
SMILES: C[N+](C)(C)CCOP([O-])(=O)OCC(CO)OC([*])=O
ChEBI: CHEBI:78192
Subclasses: 2-acyl-sn-glycero-3-phosphocholine
Lipid structures in the class: 64